Possible Homo sapiens genes, matched automatically to the figure's text: ACY1, ACD, LPA

Caption: The relative expression levels of genes involved in fatty acid biosynthesis, elongation, TAG assembly and degradation were analysed through qRT PCR. The fold change was log2 transformed and represented as a bar diagram with colour coding against each enzyme. LPA: lysophosphatidic acid; PA: phosphatidic acid; DAG: diacylglycerol; TAG: triacylglycerol. For gene abbreviations see .
Paper: Unravelling molecular mechanisms from floral initiation to lipid biosynthesis in a promising biofuel tree species, Pongamia pinnata using transcriptome analysis. Rachapudi V. Sreeharsha, et al. Sci Rep. 2016;6:34315. PMC5039640, F6
Pathway figure: Unravelling molecular mechanisms from floral initiation to lipid biosynthesis in a promising biofuel tree species, Pongamia pinnata using transcriptome analysis
